DKFZP547K209: pathway-derived functional interactions
Reactome functional interaction network. Organism: Homo sapiens.

- DKFZP547K209 is functionally linked, without direction, to [same complex, shared input] NFE2L2.